MNXR183498: 2'-(5-triphosphoribosyl)-3'-dephospho-CoA:apo-malonate-decarboxylase 2'-(5-phosphoribosyl)-3'-dephospho-CoA-transferase

Reaction: diphosphate + ACP = Apoprotein [acyl carrier protein] + 2'-(5''-triphospho-alpha-D-ribosyl)-3'-dephospho-CoA
Not balanced or not checked.
Compounds:
- diphosphate (MNXM11; chebi:33019), HO7P2, charge -3, SMILES [H]OP(=O)([O-])OP(=O)([O-])[O-]
- ACP (MNXM740696; seedM:cpd11493)
- Apoprotein [acyl carrier protein] (MNXM2214; biggM:apoACP)
- 2'-(5''-triphospho-alpha-D-ribosyl)-3'-dephospho-CoA (MNXM733374; chebi:61378), C26H40N7O26P5S, charge -6, SMILES CC(C)(COP(=O)([O-])OP(=O)([O-])OC[C@H]1O[C@@H](N2C=NC3=C2N=CN=C3N)[C@H](O[C@H]2O[C@H](COP(=O)([O-])OP(=O)([O-])OP(=O)([O-])[O-])[C@@H](O)[C@H]2O)[C@@H]1O)[C@@H](O)C(=O)NCCC(=O)NCCS

The same reaction in each source database:
- ModelSEED rxn40445 (2'-(5-triphosphoribosyl)-3'-dephospho-CoA:apo-malonate-decarboxylase 2'-(5-phosphoribosyl)-3'-dephospho-CoA-transferase): apo-ACP + 2'-(5''-triphosphoribosyl)-3'-dephospho-CoA = PPi + ACP
